Pathway figure: LMP1-mediated glycolysis induces myeloid-derived suppressor cell expansion in nasopharyngeal carcinoma
Paper: LMP1-mediated glycolysis induces myeloid-derived suppressor cell expansion in nasopharyngeal carcinoma. Ting-Ting Cai, et al. PLoS Pathog. 2017 Jul;13(7):e1006503. PMC5540616, F7
Text mining of the figure suggests these Homo sapiens genes: SLC2A1, CSF2, PYCARD

Caption: LMP1 up-regulates GLUT1 expression by activating p65 and binding to GLUT1 to delay GLUT1 p62-dependent autolysosomal degradation. The increased GLUT1 expression results in more extensive glycolysis. The increase in glycolysis triggers the activation of p65 and the NLRP3 inflammasome signaling pathway, leading to the production of IL-1β, IL6 and GM-CSF from NPC cells, which promotes tumor-associated MDSC expansion in NPC microenvironments.
